Organism: Homo sapiens
Source: UniProt tissue, tissue

Members (3):
MAPK13, MTMR6, VIPR2

Category: CD4+ T-cells